MNXR174287: spleen endonuclease

Reaction: 3-Prime-Ribonucleoside-Monophosphates (MNXM484541) + 3-phosphooligonucleotides (MNXM734592) = a generic polynucleotide substrate (MNXM95609) + H2O (WATER)
Not balanced or not checked.
Compounds:
- 3-Prime-Ribonucleoside-Monophosphates (MNXM484541; seedM:cpd22057), C5H8O7P*, charge -2, SMILES [*][C@@H]1O[C@H](CO)[C@@H](OP(=O)([O-])[O-])[C@H]1O
- 3-phosphooligonucleotides (MNXM734592; seedM:cpd22082), C5H6O9P2*3, charge -3, SMILES [*]OP(=O)([O-])OC[C@H]1O[C@@H]([*])[C@H]([*])[C@@H]1OP(=O)([O-])[O-]
- a generic polynucleotide substrate (MNXM95609; metacycM:Polynucleotide-Holder)
- H2O (WATER; mnx:WATER), H2O, charge 0, SMILES [H]O[H]
EC numbers: 3.1.31.1 (micrococcal nuclease)

The same reaction in each source database:
- ModelSEED rxn17858 (spleen endonuclease; 3.1.31.1-RXN.c; Staphylococcus aureus nuclease; Staphylococcus aureus nuclease B; micrococcal endonuclease; micrococcal nuclease; nuclease T; nuclease T'; ribonucleate (deoxynucleate) 3'-nucleotidohydrolase; spleen phosphodiesterase; staphylococcal nuclease; thermonuclease): H2O + Polynucleotide-Holder = 3-Prime-Ribonucleoside-Monophosphates + 3-phosphooligonucleotides
